Reaction: (2E,6E)-farnesyl diphosphate lyase (cyclizing, (-)-exo-alpha-bergamotene-forming)
KEGG reaction R10732

## Equation
trans,trans-Farnesyl diphosphate <=> (-)-exo-alpha-Bergamotene + Diphosphate

## Compounds
  Diphosphate (C00013, H4P2O7)
  trans,trans-Farnesyl diphosphate (C00448, C15H28O7P2)
  (-)-exo-alpha-Bergamotene (C20811, C15H24)

## Substrate-product pairs
  trans,trans-Farnesyl diphosphate / (-)-exo-alpha-Bergamotene (RC02577)

## Enzymes
  exo-alpha-bergamotene synthase (EC 4.2.3.81)

## Cross-references
  RHEA: 31430
